MNXR206131: reaction in the MetaNetX namespace

Reaction: N-acetyl-beta-neuraminate (MNXM1106047) + GM1b (MNXM1563995) = GD1c (MNXM1563987) + H2O (WATER)
Not balanced or not checked.
Compounds:
- N-acetyl-beta-neuraminate (MNXM1106047; chebi:58705), C11H18NO9, charge -1, SMILES CC(=O)N[C@H]1[C@H]([C@H](O)[C@H](O)CO)O[C@](O)(C(=O)[O-])C[C@@H]1O
- GM1b (MNXM1563995; vmhM:gm1b_hs), C56H95N3O31*, charge -1, SMILES [*]C(=O)N[C@@H](CO[C@@H]1O[C@H](CO)[C@@H](O[C@@H]2O[C@H](CO)[C@H](O[C@@H]3O[C@H](CO)[C@H](O)[C@H](O[C@@H]4O[C@H](CO)[C@H](O)[C@H](O[C@]5(C(=O)[O-])C[C@H](O)[C@@H](NC(C)=O)[C@H]([C@H](O)[C@H](O)CO)O5)[C@H]4O)[C@H]3NC(C)=O)[C@H](O)[C@H]2O)[C@H](O)[C@H]1O)[C@H](O)/C=C/CCCCCCCCCCCCC
- GD1c (MNXM1563987; vmhM:gd1c_hs), C67H113N4O39*, charge 0, SMILES [*]C(=O)N[C@@H](CO[C@@H]1O[C@H](CO)[C@@H](O[C@@H]2O[C@H](CO)[C@H](O[C@@H]3O[C@H](CO)[C@H](O)[C@H](O[C@@H]4O[C@H](CO)[C@H](O)[C@H](O)[C@H]4O)[C@H]3NC(C)=O)[C@H](O[C@]3(C(=O)O)C[C@H](O)[C@@H](NC(C)=O)[C@H]([C@H](O)[C@@H](CO)O[C@]4(C(=O)O)C[C@H](O)[C@@H](NC(C)=O)[C@H]([C@H](O)[C@H](O)CO)O4)O3)[C@H]2O)[C@H](O)[C@H]1O)[C@H](O)/C=C/CCCCCCCCCCCCC
- H2O (WATER; mnx:WATER), H2O, charge 0, SMILES [H]O[H]

The same reaction in each source database:
- VMH NEU310e: Water + GD1c => N-acetylneuraminate + GM1b
